A drug

Properties
Formula: C8H10N4O2. H2O
Exact mass: 212.0909
Mol weight: 212.21
Source: Coffea arabica

Efficacy
Stimulant (central), Adenosine receptor antagonist, Phosphodiesterase inhibitor

Targets
ADORA1
ADORA2A
PDE

Pathways of the targets
Calcium signaling pathway (hsa04020)
cAMP signaling pathway (hsa04024)
Neuroactive ligand-receptor interaction (hsa04080)
Vascular smooth muscle contraction (hsa04270)

Metabolism
Enzyme: CYP1A2; CYP3A4, CYP2E1

Class
Respiratory system agent
DG01616  Xanthine derivative
DG01612  Xanthine-type central nervous system stimulant
Metabolizing enzyme substrate
DG01892  CYP1A2 substrate
DG02855  CYP2E1 substrate
DG01633  CYP3A/CYP3A4 substrate
DG02913  CYP3A4 substrate

Name of this drug: Caffeine hydrate (JP19)
KEGG drug D01453
Also called: Caffeine monohydrate

Classification
Anatomical Therapeutic Chemical (ATC) classification > D DERMATOLOGICALS > D11 OTHER DERMATOLOGICAL PREPARATIONS > D11A OTHER DERMATOLOGICAL PREPARATIONS > D11AX Other dermatologicals > D11AX26 Caffeine
Anatomical Therapeutic Chemical (ATC) classification > N NERVOUS SYSTEM > N06 PSYCHOANALEPTICS > N06B PSYCHOSTIMULANTS, AGENTS USED FOR ADHD AND NOOTROPICS > N06BC Xanthine derivatives > N06BC01 Caffeine
Therapeutic category of drugs in Japan > 2  Agents affecting individual organs > 21  Cardiovascular agents > 211  Cardiotonics > 2115  Caffeines
Classification of Japanese OTC drugs > Agents for nervous and sensory systems > 05 Alertness drug
Risk category of Japanese OTC drugs > Third-class OTC drugs > Inorganic and organic chemicals > Anhydrous caffeine
Drug groups > Respiratory system agent > DG01616  Xanthine derivative > DG01612  Xanthine-type central nervous system stimulant > DG00974  Caffeine
Drug groups > Metabolizing enzyme substrate > DG01892  CYP1A2 substrate > DG00974  Caffeine
Drug groups > Metabolizing enzyme substrate > DG02855  CYP2E1 substrate > DG00974  Caffeine
Drug groups > Metabolizing enzyme substrate > DG01633  CYP3A/CYP3A4 substrate > DG02913  CYP3A4 substrate > DG00974  Caffeine
Target-based classification of drugs > G Protein-coupled receptors > Rhodopsin family > Adenosine > ADORA1
Target-based classification of drugs > G Protein-coupled receptors > Rhodopsin family > Adenosine > ADORA2A
Target-based classification of drugs > Enzymes > Hydrolases (EC3) > Phosphodiesterases > PDE
Drugs listed in the Japanese Pharmacopoeia > Chemicals
Drug metabolizing enzymes and transporters [br08309.html] > Drug metabolizing enzymes

Comment
Xanthine derivative
Therapeutic category: 2115
ATC code: D11AX26 N06BC01
Chemical structure group: DG00974
Product (DG00974): D00528<JP> D01453<JP> D07603<US>
Product (mixture): D12295<US>

Cross-references
CAS: 5743-12-4
PubChem: 7848516
ChEBI: 31332
LigandBox: D01453
J-GLOBAL: J244.705C
